Reaction: alpha-D-glucose 1-phosphate + alpha-D-glucuronic acid = 3-O-beta-D-glucosyl-D-glucuronate + H(+) + phosphate
Mass and charge balanced.
Compounds:
- alpha-D-glucose 1-phosphate (MNXM1364214; chebi:58601), C6H11O9P, charge -2, SMILES O=P([O-])([O-])O[C@H]1O[C@H](CO)[C@@H](O)[C@H](O)[C@H]1O
- alpha-D-glucuronic acid (MNXM15881; chebi:42717), C6H10O7, charge 0, SMILES O=C(O)[C@H]1O[C@H](O)[C@H](O)[C@@H](O)[C@@H]1O
- 3-O-beta-D-glucosyl-D-glucuronate (MNXM150989; chebi:76826), C12H19O12, charge -1, SMILES O=C[C@H](O)[C@@H](O[C@@H]1O[C@H](CO)[C@@H](O)[C@H](O)[C@H]1O)[C@H](O)[C@H](O)C(=O)[O-]
- H(+) (MNXM1; mnx:PROTON), H, charge 1, SMILES [H+]
- phosphate (MNXM9; chebi:43474), HO4P, charge -2, SMILES [H]OP(=O)([O-])[O-]

The same reaction in each source database:
- SABIO-RK: alpha-D-Glucose 1-phosphate + D-Glucuronate = Phosphate + 3-O-beta-D-Glucopyranosyl-D-glucuronic acid

Names: cellobionic acid phosphorylase
EC numbers: 2.4.1.321 (cellobionic acid phosphorylase)
Source identifiers: SABIO-RK 14121
MetaNetX MNXR172028
